Organism: Campylobacter jejuni subsp. jejuni serotype O:2 (strain ATCC 700819 / NCTC 11168)

Member: S-adenosylmethionine:tRNA ribosyltransferase-isomerase, gene queA (Cj0577c), UniProt Q9PHT9, EC 2.4.99.17
  7-aminomethyl-7-carbaguanosine(34) in tRNA + S-adenosyl-L-methionine = epoxyqueuosine(34) in tRNA + adenine + L-methionine + 2 H(+) [RHEA:32155]
  Location: Cytoplasm
  Function: Transfers and isomerizes the ribose moiety from AdoMet to the 7-aminomethyl group of 7-deazaguanine (preQ1-tRNA) to give epoxyqueuosine (oQ-tRNA).
  Evidence for the pathway: by sequence model
Member: NADPH-dependent 7-cyano-7-deazaguanine reductase, gene queF (Cj1724c), UniProt Q9PLV4, EC 1.7.1.13
  7-aminomethyl-7-carbaguanine + 2 NADP(+) = 7-cyano-7-carbaguanine + 2 NADPH + 3 H(+) [RHEA:13409]
  Location: Cytoplasm
  Evidence for the pathway: by sequence model
Member: Queuine tRNA-ribosyltransferase, gene tgt (Cj1010), UniProt Q9PNT0, EC 2.4.2.29
  7-aminomethyl-7-carbaguanine + guanosine(34) in tRNA = 7-aminomethyl-7-carbaguanosine(34) in tRNA + guanine [RHEA:24104]
  Cofactors: Zn(2+)
  Function: Catalyzes the base-exchange of a guanine (G) residue with the queuine precursor 7-aminomethyl-7-deazaguanine (PreQ1) at position 34 (anticodon wobble position) in tRNAs with GU(N) anticodons (tRNA-Asp, -Asn, -His and -Tyr). Catalysis occurs through a double-displacement mechanism. The nucleophile active site attacks the C1' of nucleotide 34 to detach the guanine base from the RNA, forming a covalent enzyme-RNA intermediate. The proton acceptor active site deprotonates the incoming PreQ1, allowing a nucleophilic attack on the C1' of the ribose to form the product. After dissociation, two additional enzymatic reactions on the tRNA convert PreQ1 to queuine (Q), resulting in the hypermodified nucleoside queuosine (7-(((4,5-cis-dihydroxy-2-cyclopenten-1-yl)amino)methyl)-7-deazaguanosine).
  Evidence for the pathway: by sequence model

Pathway: tRNA-queuosine biosynthesis (trna modification) in Campylobacter jejuni subsp. jejuni serotype O:2 (strain ATCC 700819 / NCTC 11168).
